MNXR173536: R07789

Reaction: (22R,23R)-22,23-dihydroxycampest-4-en-3-one = (22R,23R)-22,23-dihydroxycampesterol
Not balanced or not checked.

The same reaction in each source database:
- ModelSEED rxn15703 (R07789): (22R,23R)-22,23-Dihydroxycampesterol = 2 H+ + (22R,23R)-22,23-Dihydroxy-campest-4-en-3-one
- ModelSEED rxn33564 (rxn961_x): (22R,23R)-22,23-Dihydroxycampesterol = 2 H+ + (22R,23R)-22,23-Dihydroxy-campest-4-en-3-one
